# (Z)-beta-Ocimene
KEGG compound C22910
Also called: (3Z)-3,7-Dimethyl-1,3,6-octatriene

Reactions
  Geranyl diphosphate <=> (Z)-beta-Ocimene + Diphosphate (R13312, EC 4.2.3.228)
